Kyat1 (MGI:MGI:1917516)
Organism: Mus musculus
Type: Gene Ontology causal activity model

Annotated activities:
- Kyat1 acts causally upstream of or within response to bacterium [expression pattern: PMID 23012479]